Curated chemical-gene interactions, Comparative Toxicogenomics Database
Organism: Rattus norvegicus

The compound results in decreased activity of protein:
- Maob (PMID 11361012)

Compound: 3-bromopropylamine (MeSH C081078)
